EC 3.4.21.B2: granzyme M (BRENDA) (part 2 of 2)
Reaction: endopeptidase activity. Cleaves substrates containing a methionine side chain at P1

de Poot, S.A.; Lai, K.W.; van der Wal, L.; Plasman, K.; Van Damme, P.; Porter, A.C.; Gevaert, K.; Bovenschen, N. Granzyme M targets topoisomerase II alpha to trigger cell cycle arrest and caspase-dependent apoptosis (2014), Cell Death Differ., 21, 416-426.
Organisms: Homo sapiens
Protein: GZMM (P51124)
Substrates and products: topoisomerase II alpha + H2O -> ? (product: cleavage of topoisomerase II alpha by granzyme M at Leu1280 separates topoisomerase II alpha functional domains from the nuclear localization signals and leads to nuclear exit of topoisomerase II alpha catalytic activity)
Function: physiological function (granzyme M induced cell death is largely caspase-dependent with various hallmarks of classical apoptosis, coinciding with caspase-independent G2/M cell cycle arrest. The nuclear enzyme topoisomerase II alpha is a physiological substrate of granzyme M. Cleavage of topoisomerase II alpha by granzyme M at Leu1280 separates topoisomerase II alpha functional domains from the nuclear localization signals, leading to nuclear exit of topoisomerase II alpha catalytic activity, thereby rendering it nonfunctional. Similar to the apoptotic phenotype of granzyme M, topoisomerase II alpha depletion in tumor cells leads to cell cycle arrest in G2/M, mitochondrial perturbations, caspase activation, and apoptosis)
Variants: S195A (inactive)
Cloning: expression in Pichia pastoris

Wang, H.; Sun, Q.; Wu, Y.; Wang, L.; Zhou, C.; Ma, W.; Zhang, Y.; Wang, S.; Zhang, S. Granzyme M expressed by tumor cells promotes chemoresistance and EMT in vitro and metastasis in vivo associated with STAT3 activation (2015), Oncotarget, 6, 5818-5831 .
Organisms: Homo sapiens, Mus musculus
Protein: GZMM (P51124) [Homo sapiens]; Gzmm (O08643) [Mus musculus]
Function: physiological function (granzyme M induces the epithelial mesenchymal transition in cancer cells associated with STAT3 activation. It increases chemoresistance, colony formation, cytokine secretion and invasiveness) [Homo sapiens, Mus musculus]
Source tissue: 4T1 cell [Mus musculus]; B-16 cell [Mus musculus]; colonic cancer cell line [Mus musculus]; CT-26 cell [Mus musculus]; Hep-G2 cell [Homo sapiens]; HT-29 cell [Homo sapiens]; PC-3 cell [Homo sapiens]; PC-3M cell [Homo sapiens]; TC-1 cell [Mus musculus]